a holo-[RedN acyl-carrier protein/polyketide synthase] (cpd48921) in ModelSEED biochemistry

formula C14H26N3O8PR2S, charge 0; SMILES *[NH2+][C@@H](COP(=O)([O-])OCC(C)(C)[C@@H](O)C(=O)NCCC(=O)NCCS)C(*)=O

MetaCyc RedN-ACP

Formed in:
- L-Serine + PigH-3-oxo-3-1H-pyrrol-2-yl-propanoate <=> H2O + CO2 + 4-hydroxy-2,2'-bipyrrole-5-methanol + a holo-[RedN acyl-carrier protein/polyketide synthase] (rxn57717)
Consumed in:
- Malonyl-CoA + a holo-[RedN acyl-carrier protein/polyketide synthase] <=> CoA + Malonyl-acyl-carrierprotein- (rxn57517)